Relations of Homo sapiens UDP-N-acetyl-alpha-D-glucosamine(2-) in HumanCyc, through Pathway Commons
Pathway Commons derived these pairs by rule from the database's reactions. Any PMIDs belong to those reactions, and may not test the pair.

UDP-N-acetyl-alpha-D-glucosamine(2-) is used to produce 6-(N-acetyl-alpha-D-glucosaminyl)-1-phosphatidyl-1D-myo-inositol; N,N'-diacetylchitobiosyldiphosphodolichol; N-acetyl-D-glucosaminyldiphosphodolichol [PMID 9451016, 12872255, 22742743]; O-(N-acetyl-beta-D-glucosaminyl)-L-serine residue; O-(N-acetyl-beta-D-glucosaminyl)-L-threonine residue; UDP-N-acetyl-alpha-D-mannosamine(2-); uridine 5'-monophosphate(2-) [PMID 9451016, 12872255, 22742743].
UDP-N-acetyl-alpha-D-glucosamine(2-) reacts with N-acetyl-D-glucosaminyldiphosphodolichol [PMID 16100110, 23404334]; Protein serine; a 1-phosphatidyl-1D-myo-inositol; dolichyl phosphate.